DOCK2: pathway-derived functional interactions
Reactome functional interaction network. Organism: Homo sapiens.

- DOCK2 acts on [activation, catalysis] RAC2.
- DOCK2 acts on [activation, same complex, shared input] RAC1.
- DOCK2 is acted on by [activation] FGR, GNAI2, HCK, LYN.
- DOCK2 is functionally linked, without direction, to [same complex, same reaction, shared input] ELMO1.
- DOCK2 is functionally linked, without direction, to [same complex, shared input] RHOG.